Reaction: Acetyl-CoA + p-Toluidine <-> Coenzyme A + N-Acetyl-p-toluidine (SABIO-RK)

Escherichia coli: N-hydroxyarylamine O-acetyltransferase (EC 2.3.1.118).
  p-Toluidine + Acetyl-CoA => Coenzyme A + N-Acetyl-p-toluidine; rate law Ping Pong Bi Bi; recombinant; pH 7.4, 37 °C; Vmax 4.167e-06 mol s^-1 g^-1, Vmax/Km(p-Toluidine) 0.006667 l g^-1 s^-1, concentration(p-Toluidine) 0 to 0.002 M, Km(p-Toluidine) 0.00063 M, concentration(Acetyl-CoA) 0.0005 M